Ortholog: MIO-dependent L-tyrosine 2,3-aminomutase
KEGG ortholog K21181
Symbol: sgcC4, mdpC4
EC: 5.4.3.6

Reactions catalysed:
  L-Tyrosine <=> (S)-beta-Tyrosine (R11366)

Pathways:
  Biosynthesis of enediyne antibiotics (map01059)
  Metabolic pathways (map01100)
  Biosynthesis of secondary metabolites (map01110)

Modules:
  C-1027 beta-amino acid moiety biosynthesis, tyrosine => 3-chloro-4,5-dihydroxy-beta-phenylalanyl-PCP (M00827)
  Maduropeptin beta-hydroxy acid moiety biosynthesis, tyrosine => 3-(4-hydroxyphenyl)-3-oxopropanoyl-PCP (M00828)
